One subsystem of Yilmaz2016 - Genome scale metabolic model - Caenorhabditis elegans (iCEL1273) (BioModels MODEL1604210000), a genome-scale metabolic model of Caenorhabditis elegans: 31 reactions and 23 genes.

1. L-Tryptophan decarboxy-lyase
   H+ + L-Tryptophan -> CO2 + Tryptamine  (cytosol)
   Genes: bas-1 or basl-1 or hdl-1 or tdc-1

2. Tryptamine:oxygen oxidoreductase (deaminating)
   Tryptamine + H2O + O2 -> Indole-3-acetaldehyde + Ammonium + Hydrogen peroxide  (cytosol)
   Genes: amx-2

3. Indole-3-acetaldehyde:NAD+ oxidoreductase
   Indole-3-acetaldehyde + NAD+ + H2O -> Indole-3-acetate + NADH + 2 H+  (cytosol)
   Genes: (alh-2 or alh-4) or alh-12

4. L-tryptophan:oxygen 2,3-oxidoreductase (decyclizing)
   O2 + L-Tryptophan -> L-Formylkynurenine  (cytosol)
   Genes: tdo-2

5. Formylkynurenine hydrolase
   L-Formylkynurenine + H2O -> L-Alanine + H+ + N-Formylanthranilate  (cytosol)
   Genes: kynu-1 [flu-2]

6. N-Formylanthranilate amidohydrolase
   N-Formylanthranilate + H2O <-> Formate + Anthranilate + H+  (cytosol)
   Genes: afmd-1

7. anthranilate 3-monooxygenase
   Tetrahydrobiopterin + Anthranilate + O2 + H+ -> 3-Hydroxyanthranilate + 6,7-Dihydrobiopterin + H2O  (cytosol)
   Genes: unknown gene

8. Hydroxyanthranilate oxidation
   2 3-Hydroxyanthranilate + 4 O2 <-> Cinnavalininate + 2 Superoxide anion + 2 Hydrogen peroxide + 4 H+  (cytosol)
   Genes: ctl-1 or ctl-2 or ctl-3

9. 3-Hydroxyanthranilate:oxygen 3,4-oxidoreductase (decyclizing)
   3-Hydroxyanthranilate + O2 -> 2-Amino-3-carboxymuconate semialdehyde + H+  (cytosol)
   Genes: haao-1

10. Quinolinate synthase (eukaryotic)
   2-Amino-3-carboxymuconate semialdehyde -> H+ + H2O + Quinolinate  (cytosol)

11. 2-Amino-3-carboxymuconate semialdehyde carboxy-lyase
   2-Amino-3-carboxymuconate semialdehyde + H+ -> 2-Aminomuconate 6-semialdehyde + CO2  (cytosol)
   Genes: acsd-1 [Y71D11A.3]

12. 2-Aminomuconate semialdehyde:NAD+ 6-oxidoreductase
   2-Aminomuconate 6-semialdehyde + H2O + NAD+ -> 2-Aminomuconate + 2 H+ + NADH  (cytosol)
   Genes: TBD

13. 2-aminomuconate reductase
   2-Aminomuconate + H+ + H2O + NADPH -> 2-Oxoadipate + NADP+ + Ammonium  (cytosol)
   Genes: unknown gene

14. N-Formyl-L-kynurenine amidohydrolase
   L-Formylkynurenine + H2O -> L-Kynurenine + Formate + H+  (cytosol)
   Genes: afmd-1

15. L-Kynurenine:2-oxoglutarate aminotransferase
   L-Kynurenine + 2-Oxoglutarate <-> 4-(2-Aminophenyl)-2,4-dioxobutanoate + L-Glutamate  (cytosol)
   Genes: nkat-1

16. 3-Hydroxy-L-kynurenine:2-oxoglutarate aminotransferase
   2-Oxoglutarate + 3-Hydroxy-L-kynurenine <-> 4-(2-Amino-3-hydroxyphenyl)-2,4-dioxobutanoate + L-Glutamate  (cytosol)
   Genes: nkat-1

17. xanthurenate formation
   4-(2-Amino-3-hydroxyphenyl)-2,4-dioxobutanoate -> Xanthurenic acid + H+ + H2O  (cytosol)

18. 4-(2-Aminophenyl)-2,4-dioxobutanoate dehydratase
   4-(2-Aminophenyl)-2,4-dioxobutanoate -> H2O + 4-Hydroxy-2-quinolinecarboxylic acid  (cytosol)

19. L-Kynurenine hydrolase
   L-Kynurenine + H2O -> L-Alanine + Anthranilate + H+  (cytosol)
   Genes: kynu-1 [flu-2]

20. L-Kynurenine,NADPH:oxygen oxidoreductase (3-hydroxylating)
   L-Kynurenine + H+ + NADPH + O2 -> H2O + 3-Hydroxy-L-kynurenine + NADP+  (cytosol)
   Genes: kmo-2 [R07B7.4] or kmo-1

21. 3-Hydroxy-L-kynurenine hydrolase
   H2O + 3-Hydroxy-L-kynurenine -> 3-Hydroxyanthranilate + L-Alanine  (cytosol)
   Genes: kynu-1 [flu-2]

22. Indole-3-acetaldehyde:NAD+ oxidoreductase
   Indole-3-acetaldehyde + NAD+ + H2O -> Indole-3-acetate + NADH + 2 H+  (mitochondria)
   Genes: (alh-1 or alh-2 or alh-4) or alh-9

23. L-Tryptophan,tetrahydrobiopterin:oxygen oxidoreductase (5-hydroxylating) (Dihydrobiopterin forming)
   Tetrahydrobiopterin + L-Tryptophan + O2 -> 5-Hydroxy-L-tryptophan + 6,7-Dihydrobiopterin + H2O  (cytosol)
   Genes: tph-1

24. 5-Hydroxy-L-tryptophan decarboxy-lyase
   5-Hydroxy-L-tryptophan + H+ -> Serotonin + CO2  (cytosol)
   Genes: bas-1 or basl-1 or hdl-1 or tdc-1

25. 5-Hydroxytryptamine:oxygen oxidoreductase (deaminating) (flavin-containing)
   Serotonin + H2O + O2 -> 5-Hydroxyindoleacetaldehyde + Ammonium + Hydrogen peroxide  (cytosol)
   Genes: amx-2

26. 5-Hydroxyindoleacetaldehyde:NAD+ oxidoreductase
   5-Hydroxyindoleacetaldehyde + NAD+ + H2O -> 5-Hydroxyindoleacetate + 2 H+ + NADH  (cytosol)
   Genes: (alh-2 or alh-4) or alh-12

27. L-Tryptophan,tetrahydrobiopterin:oxygen oxidoreductase (5-hydroxylating) (4a-Hydroxytetrahydrobiopterin forming)
   L-Tryptophan + Tetrahydrobiopterin + O2 -> 5-Hydroxy-L-tryptophan + Tetrahydrobiopterin-4a-carbinolamine  (cytosol)
   Genes: tph-1

Boundary reactions, cytosol, leaves the system: Tryptamine; 4-Hydroxy-2-quinolinecarboxylic acid; Cinnavalininate; Quinolinate.

Subsystem: Tryptophan metabolism